A compound

[Properties]
- Formula: C13H16N2
- Exact mass: 200.1313
- Mol weight: 200.2795

Name of this compound: Dexmedetomidine
KEGG compound C07450

[Comment]
- Same as: D00514

[Cross-references]
- CAS: 113775-47-6
- PubChem: 9653
- ChEBI: 4466
- PDB-CCD: CZX[PDBj]
- NIKKAJI: J263.999H
